Organism: Homo sapiens
Source: PhosphoSitePlus regulatory sites

Modified sites with a known effect (7):
- K243 ubiquitylation: TILQSTGkNFSKNIF | domain CDC73_N | function: protein degradation; ubiquitination | PMID 35551175
- K247 ubiquitylation: STGKNFSkNIFAILQ | domain CDC73_N | function: protein degradation; ubiquitination | PMID 35551175
- K257 ubiquitylation: FAILQSVkAREEGRA | domain CDC73_N | function: protein degradation; ubiquitination | PMID 35551175
- Y290 phosphorylation: KQPIPAAyNRYDQER | domain CDC73_N | function: molecular association, regulation; protein conformation | process: transcription, inhibited; signaling pathway regulation | protein binding: CTNNB1 (disrupted) | note: inhibits Wnt signaling pathway | PMID 21726809
- Y293 phosphorylation: IPAAYNRyDQERFKG | domain CDC73_N | function: molecular association, regulation; protein conformation | process: transcription, inhibited; signaling pathway regulation | protein binding: CTNNB1 (disrupted) | note: inhibits Wnt signaling pathway | PMID 21726809
- Y315 phosphorylation: KIDTMGTyHGMTLKS | function: molecular association, regulation; protein conformation | process: transcription, inhibited; signaling pathway regulation | protein binding: CTNNB1 (disrupted) | note: inhibits Wnt signaling pathway | PMID 21726809
- S465 phosphorylation: PWLLPDGsPVDIFAK | function: protein stabilization | PMID 35551175

Protein: CDC73 (cell division cycle 73)
Protein type: Cell cycle regulation; Tumor suppressor
UniProt: Q6P1J9
